Relations of Homo sapiens GOLGA8A in Comparative Toxicogenomics Database, through Pathway Commons
Gene-to-gene relations here were derived automatically, often by joining two papers through a shared chemical. They need not mean that one gene acts on the other.

GOLGA8A has its expression controlled by INS [PMID 28628672]; NOG [PMID 27188386].
GOLGA8A is affected by 17beta-estradiol [PMID 20106945]; 2,3,7,8-tetrachlorodibenzodioxine [PMID 20106945, 21632981, 22574217]; 3-isobutyl-1-methyl-7H-xanthine [PMID 28628672]; 4-\{[(5,5,8,8-tetramethyl-5,6,7,8-tetrahydronaphthalen-2-yl)carbonyl]amino\}benzoic acid [PMID 16982809]; CGP 52608 [PMID 28238834]; Lactic Acid [PMID 30851411]; PhIP [PMID 20816883]; Resveratrol [PMID 23557933]; Rosiglitazone [PMID 16982809]; Selenium [PMID 19244175]; Vincristine [PMID 23649840]; Vitamin E [PMID 19244175]; acrolein [PMID 32699268]; acrylamide [PMID 32763439]; aflatoxin B1 [PMID 20106945, 30157460]; all-trans-retinoic acid [PMID 15498508]; alpha-pinene [PMID 32699268]; aristolochic acid A [PMID 33212167]; benzo[a]pyrene [PMID 20106945, 21632981, 27901495]; benzo[a]pyrene diol epoxide I [PMID 20018196]; bisphenol A [PMID 25047013, 28628672]; bisphenol F [PMID 28628672]; butanal [PMID 26079696]; cyclosporin A [PMID 27989131]; dexamethasone [PMID 28628672].
GOLGA8A is affected by dioxygen [PMID 26516004]; dorsomorphin [PMID 27188386]; doxorubicin [PMID 29803840]; folic acid [PMID 21867686]; indometacin [PMID 28628672]; ozone [PMID 32699268]; perfluorohexanesulfonic acid [PMID 25812627]; perfluorononanoic acid [PMID 25812627]; perfluorooctanoic acid [PMID 25812627, 36326898]; polychlorobiphenyl [PMID 21334430]; quercetin [PMID 21632981]; quinolin-8-ol [PMID 21632981]; resorcinol [PMID 22623647]; sodium arsenite [PMID 34032870]; tamibarotene [PMID 15498508]; thimerosal [PMID 27188386]; trichostatin A [PMID 24935251, 26272509, 27188386]; valproic acid [PMID 24935251]; volatile organic compound [PMID 32699268]; vorinostat [PMID 27188386].
GOLGA8A is in a complex with RORA.